Complex: NR1H3-RXRA complex
Species: Homo sapiens
Database: CORUM
Description: Sterol regulatory element binding protein 1c (SREBP1c) is a master regulator of lipogenic gene expression in liver and adipose tissue, where its expression is regulated by a heterodimer of nuclear receptor-type transcription factors retinoid X receptor-alpha (RXRA) and liver X receptor-alpha (LXRA) (PMID: 18202130).
Synonyms: LXRA-NR2B1 complex
Functions: nucleus; regulation of DNA-templated transcription; response to progesterone; cellular response to hormone stimulus; cellular response to retinoic acid
Drugs: Using luciferase assays in CV-1 cells, it was shown that alitretinoin (9-cis retinoic acid) activates the transcription activity of the NR1H3-RXRA complex (PMID: 7744246). FXRs and LXRs are involved in the regulation of genes implicated in triglyceride metabolism. However, whereas PPARA and FXR activation leads to decreased plasma triglyceride levels, LXR activation increases triglycerides (PMID: 19592467). Using luciferase assays in U87 glial cells, it was shown that bexarotene activates the transcription activity of the NR1H3-RXRA complex (PMID: 36555852).
Cell line: in vitro
Purification: surface plasmon resonance
Reference: PMID 5722453

Subunits (2):
- NR1H3 (nuclear receptor subfamily 1 group H member 3): Oxysterols receptor LXR-alpha
- RXRA (retinoid X receptor alpha): Retinoic acid receptor RXR-alpha
